MiR-155 is expressed in plasma (P), monocytes, fibroblast-like synoviocytes (RASF) and synovial fluid monocytes (SFCD14*C) of patients with RA/JIA
Functional Regulation of Macrophage Phenotypes by MicroRNAs in Inflammatory Arthritis. Xiaoling Niu, et al. Front Immunol. 2019;10:2217. PMC6753331, Figure 1

(A) MiR-155 is expressed in plasma (P), monocytes, fibroblast-like synoviocytes (RASF) and synovial fluid monocytes (SFCD14*C) of patients with RA/JIA. It is induced by cytokines and LPS, and overexpression increases chemokine production. SOCS1, IL-13Rα1, and C/EBP-β are key target genes of miR-155. SOCS1 is a negative regulator of STAT1. MiR-155 decreased SOCS1 expression, increasing signaling through STAT1 to promote M1 macrophages and suppress M2 macrophages to promote inflammatory responses. MiR-155 could also directly target C/EBP-β to suppress M2 macrophages. MiR-155 directly targets IL-13Rα1 and decreases the levels of IL-13Ra protein, resulting in decreased activation of the M2-promiting STAT6. MiR-155 is also associated with decreased expression of two predicated miR targets that mediate apoptosis: CASP10 and APAF1. (B) MiR-146a was expressed in PMBCs, monocytes, synovial fibroblasts, and synovial fluid monocytes (SFCD14*C) of patients in RA/JIA. It is induced by cytokines and LPS through the NF-κB pathway. It controls TLR4 signaling through a regulatory loop: the upregulation of miR-146a by caused by activated NF-κB; miR-146a reduces the expression of its targets including TRAF6, IRAK1, IRAK2, and IRF3; which limits activity of both NF-κB and IRF3 pathways.

Candidate Homo sapiens genes, from OCR of the figure and alias matching: CASP10, APAF1, IRF3, TRAF6, TLR4, IRAK1, TLR2, STAT1, SOCS1
